AKT1: pathway-derived functional interactions
Reactome functional interaction network. Organism: Homo sapiens.

- AKT1 acts on [activation, catalysis, inhibition, same complex, same reaction, shared input] PDPK1.
- AKT1 acts on [activation, catalysis] AKT1S1, BAD, CDKN1A, CDKN1B, CHUK, FOXO1, FOXO3, FOXO4, MDM2, RPTOR, TBC1D4, TSC1, TSC2, USP8.
- AKT1 acts on [activation, same complex, shared input] RPS6KB1, TERT.
- AKT1 acts on [activation, same reaction] YWHAB, YWHAG, YWHAQ.
- AKT1 acts on [activation] AKT2, APPL1, ARNT, BCL2L1, CREBBP, DEPTOR, EIF4EBP1, EP300, FOXA2, GLI2, HIF1A, IKBKB, IKBKG, MAP3K14, MST1, MST1R, NCOR2, NRIP1, RALGDS, RXRA, RXRB, RXRG, SFN, UBE2D1, YWHAE, YWHAH, YWHAZ.
- AKT1 acts on [catalysis, same complex, shared input] MAP3K8.
- AKT1 acts on [catalysis, same reaction] RHEB.
- AKT1 acts on [catalysis] CBFB, CBY1, CREB1, CTNNB1, DENND1A, GJA1, ITGA2B, ITGA5, ITGB1, KHSRP, LAMTOR1, LAMTOR2, LAMTOR3, LAMTOR4, LAMTOR5, LNPEP, MKRN1, NOTCH4, NR4A1, PHF20, RPS6KB2, RRAGA, RRAGB, RRAGC, RRAGD, RUNX2, SLC38A9, ZFP36L1.
- AKT1 acts on and is acted on by [activation, catalysis, expression control] ESR1.
- AKT1 acts on and is acted on by [activation, catalysis, same complex, shared input] HSP90AA1, NOS3.
- AKT1 acts on and is acted on by [activation, catalysis] ITGB3.
- AKT1 acts on and is acted on by [activation, expression control] NFKB1.
- AKT1 acts on and is acted on by [activation] RARA, RARB, RARG.
- AKT1 inhibits (-) [inhibition] PML, PPP2CA, PPP2CB, PPP2R2A, PPP2R2B, PPP2R5A, PPP2R5D, PPP2R5E.
- AKT1 inhibits (-) and is acted on by [activation, catalysis, inhibition] MAPKAP1, PRR5, RICTOR.
- AKT1 inhibits (-) and is acted on by [activation, inhibition] INS, INSR, NCOA1, NR3C1.
- AKT1 inhibits (-) and is acted on by [catalysis, inhibition] PPP2R5B.
- AKT1 inhibits (-) and is acted on by [expression control, inhibition] TP53.
- AKT1 is acted on by [activation, catalysis, inhibition, same complex, shared input] MTOR.
- AKT1 is acted on by [activation, catalysis, inhibition] MLST8.
- AKT1 is acted on by [activation, catalysis] GAB1, GAB2, PIK3CA, PIK3CB, SOS1.
- AKT1 is acted on by [activation, same complex, shared input] PTPN1.
- AKT1 is acted on by [activation, same reaction] TRAF6.
- AKT1 is acted on by [activation] AURKA, CASPASE-9C, CBLB, CD19, CD40, CD40LG, DAB1, EDN1, EDNRA, ERBB3, GNA11, GNAI1, GNAI2, GNAI3, GNAO1, GNAQ, GNAZ, GRB10, GRB14, GRB2, IL2, IL2RA, IL2RB, IL2RG, ITGA6, ITGAV, ITGB4, JAK1, JAK3, LCK, PDGFB, PDGFRB, PELP1, PIK3R1, PRKDC, PTPN11, RAC1, RELN, RHOA, S1PR3, SHC1, SMO, SPP1, SRC, STRN, VLDLR.
- AKT1 is acted on by [catalysis] ERBB2, ERBB4, FGFR1, FGFR2, FGFR3, FGFR4, FRS2, GAB3, PHLPP1, PHLPP2, PIK3CG, PIK3R2, PKN2, PLCG1, PPP2R5C, RASA1, RASAL2, SHC3, SOS2, STAT1, STAT4, STAT5A, STAT5B, STAT6.
- AKT1 is acted on by [expression control] RELA.
- AKT1 is functionally linked, without direction, to [activation, catalysis, inhibition] CASP9, GSK3A, GSK3B.
- AKT1 is functionally linked, without direction, to [activation, inhibition, same complex, shared input] RAF1.
- AKT1 is functionally linked, without direction, to [activation, inhibition] ILK, LIMS1, PRKCZ.
- AKT1 is functionally linked, without direction, to [catalysis, inhibition] BRPF1, ING5, KAT6A, MEAF6.
- AKT1 is functionally linked, without direction, to [same complex, same reaction, shared input] THEM4, TRIB3.
- AKT1 is functionally linked, without direction, to [same complex, same reaction] CALM3.
- AKT1 is functionally linked, without direction, to [same complex, shared input] MAP3K5, PTGES3, PTK6.
- AKT1 is functionally linked, without direction, to [same complex] DKC1.
- AKT1 is functionally linked, without direction, to [same reaction] BCL10, CARD11, MALT1, MAP3K7, MAPK1, MAPK3, PRKACA.
- AKT1 is inhibited by (-) [inhibition] PARVA, RBP1.